Curated chemical-gene interactions, Comparative Toxicogenomics Database
Organism: Homo sapiens

The compound results in increased susceptibility to protein alternative form:
- IFNA2 (PMID 25079219)

Interactions in context:
- the compound promotes the reaction [IFNA2 protein alternative form results in increased expression of IFIT2 mRNA] (PMID 25079219)
- the compound promotes the reaction [IFNA2 protein alternative form results in increased expression of IFIT3 mRNA] (PMID 25079219)
- the compound promotes the reaction [IFNA2 protein alternative form results in increased expression of OAS2 mRNA] (PMID 25079219)
- the compound promotes the reaction [IFNA2 protein alternative form results in increased expression of OAS3 mRNA] (PMID 25079219)

Effects on cell and tissue processes:
- the compound results in increased cell differentiation, in Blood, Tumor Cells, Cultured (PMID 24532712)
- the compound results in decreased cell population proliferation, in Blood, Tumor Cells, Cultured (PMID 24532712)
- [the compound results in increased susceptibility to IFNA2 protein alternative form] which results in decreased cell population proliferation, in K562 Cells (PMID 25079219)
- the compound results in increased histone H3-K14 acetylation, in Breast, Cell Line, Tumor (PMID 21743462)
- the compound results in decreased histone H3-K27 trimethylation, in HeLa Cells (PMID 21972037)
- the compound results in decreased histone H3-K9 dimethylation, in Bone and Bones, Cell Line, Tumor (PMID 21972037, 26053117)
- the compound results in decreased histone H3-K9 dimethylation, in K562 Cells (PMID 25079219)
- the compound results in decreased histone H3-K9 dimethylation, in MCF-7 Cells (PMID 21743462)
- the compound results in decreased histone H3-K9 dimethylation, in Breast, Cell Line, Tumor (PMID 21743462, 24102134)

Compound: UNC 0638 (MeSH C561310)
